# Ubiquitous AP-1 Adaptor complex, sigma1a variant
Organism: Homo sapiens
Complex Portal accession: CPX-5047
Also called: AP-1 complex; AP-1A complex; AP-1 complex, sigma1a variant; Adaptor protein complex 1
Assembly: Heterotetramer

Adaptor complex that orchestrates the formation of membrane coats that mediate cargo selection and vesicle budding, for example by linking clathrin to the membrane surface of trans-Golgi network vesicles. Also recruits proteins involved in downstream vesicle functions such as motility, vesicle tethering and fusion with the target organelle. Required for the biogenesis of specialised organelles of the endosomal-lysosomal system, such as melanosomes and platelet dense granules. Once RAB32 (Q13637) and RAB38 (P57729) are activated by BLOC-3 (CPX-5043), they interact with AP-3 (CPX-5051 and CPX-5052), AP-1 and BLOC-2 (CPX-5044) complexes which function as adaptor complexes on early/recycling endosome tubules, where cargoes are loaded into vesicles or transport intermediates and transported to nascent melanosomes and platelet dense granules. Mutations in AP1S1 are related to the MEDNIK syndrome.

Properties: Member of the adaptor protein (AP) complex family, which includes AP-1, AP-2, AP-3, AP-4 and AP-5 complex. All AP complexes are made of four different types of adaptin chains: one small sigma chain; one medium mu chain; and two large chains, a beta and gamma in AP-1, alpha in AP-2, delta in AP-3, epsilon in AP-4 and zeta in AP-5. AP complexes also share similar structure, constituted of an 90 x 70 x 70 A globular core or head flanked by two approximately 30 A globular appendages or ears. The stalk or hinge that joins the head to the ears is thought to be flexible because the disposition of the ears with respect to the head can vary.

Gene Ontology: vesicle-mediated transport (GO:0016192); lysosomal membrane (GO:0005765); AP-1 adaptor complex (GO:0030121); trans-Golgi network membrane (GO:0032588); clathrin binding (GO:0030276); early endosome (GO:0005769); platelet dense granule organization (GO:0060155); melanosome assembly (GO:1903232); cargo adaptor activity (GO:0140312)

Components:
- AP1G1 (AP-1 complex subunit gamma-1, UniProt O43747), 1 copy
- AP1S1 (AP-1 complex subunit sigma-1A, UniProt P61966), 1 copy
- AP1B1 (AP-1 complex subunit beta-1, UniProt Q10567), 1 copy
- AP1M1 (AP-1 complex subunit mu-1, UniProt Q9BXS5), 1 copy

Disease: MEDNIK syndrome [MONDO:0012251]: MEDNIK syndrome, previously known as Erythrokeratodermia Variabilis type 3 (EKV3), is characterized by intellectual deficit, enteropathy, sensorineural hearing loss, peripheral neuropathy, lamellar and erythrodermic ichthyosis, and keratodermia (MEDNIK stands for Mental retardation, Enteropathy, Deafness, peripheral Neuropathy, Ichtyosis, Keratodermia).
Reactome: R-HSA-167717, R-HSA-2130687, R-HSA-432702, R-HSA-350811
hu.MAP: huMAP3_04842.1
Evidence: biological system reconstruction evidence based on inference from background scientific knowledge used in manual assertion (ECO:0005547)
References: PMID 19057675, PMID 25387275, PMID 23247405, PMID 10611976